One subsystem of iSynCJ816, a genome-scale metabolic model of Synechocystis sp. PCC 6803: 13 reactions and 15 genes.
The model file names no subsystems; reactions are grouped by the subsystem or pathway that their identifiers have in BiGG, VMH, KEGG or MetaCyc, so a group may be only a fragment of its pathway.

1. Glucose 6-phosphate dehydrogenase, EC 1.1.1.363, 1.1.1.49
   D-Glucose 6-phosphate + NADP+ -> 6-phospho-D-glucono-1,5-lactone + H+ + NADPH  (cytosol)
   Genes: SGL_RS06375

2. 6-phosphogluconolactonase, EC 3.1.1.31
   6-phospho-D-glucono-1,5-lactone + H2O -> 6-Phospho-D-gluconate + H+  (cytosol)
   Genes: pgl

3. Phosphogluconate dehydrogenase, EC 1.1.1.44, 1.1.1.351
   6-Phospho-D-gluconate + NADP+ -> CO2 + NADPH + D-Ribulose 5-phosphate  (cytosol)
   Genes: gnd

4. Ribulose 5-phosphate 3-epimerase, EC 5.1.3.1
   D-Ribulose 5-phosphate <-> D-Xylulose 5-phosphate  (cytosol)
   Genes: SGL_RS09950

5. Transketolase, EC 2.2.1.1
   D-Erythrose 4-phosphate + D-Xylulose 5-phosphate <-> D-Fructose 6-phosphate + Glyceraldehyde 3-phosphate  (cytosol)
   Genes: tkt

6. Transaldolase, EC 2.2.1.2
   Glyceraldehyde 3-phosphate + Sedoheptulose 7-phosphate <-> D-Erythrose 4-phosphate + D-Fructose 6-phosphate  (cytosol)
   Genes: SGL_RS03080

7. Sedoheptulose 1,7-bisphosphate D-glyceraldehyde-3-phosphate-lyase, EC 4.1.2.13
   Sedoheptulose 1,7-bisphosphate <-> Dihydroxyacetone phosphate + D-Erythrose 4-phosphate  (cytosol)
   Genes: SGL_RS13385 or SGL_RS11345

8. Transketolase, EC 2.2.1.1
   Alpha-D-Ribose 5-phosphate + D-Xylulose 5-phosphate <-> Glyceraldehyde 3-phosphate + Sedoheptulose 7-phosphate  (cytosol)
   Genes: tkt

9. Phosphofructokinase (s7p), EC 2.7.1.11
   ATP C10H12N5O13P3 + Sedoheptulose 7-phosphate -> ADP C10H12N5O10P2 + H+ + Sedoheptulose 1,7-bisphosphate  (cytosol)
   Genes: SGL_RS16400 or SGL_RS03255

10. Sedoheptulose-bisphosphatase, EC 3.1.3.11, 3.1.3.37
   H2O + Sedoheptulose 1,7-bisphosphate -> Phosphate + Sedoheptulose 7-phosphate  (cytosol)
   Genes: glpX

11. Phosphoketolase (xylulose-5-phosphate utilizing)
   Phosphate + D-Xylulose 5-phosphate -> Acetyl phosphate + Glyceraldehyde 3-phosphate + H2O  (cytosol)
   Genes: SGL_RS16950 or SGL_RS18020

12. Ribose-5-phosphate isomerase, EC 5.3.1.6
   Alpha-D-Ribose 5-phosphate <-> D-Ribulose 5-phosphate  (cytosol)
   Genes: rpiA or SGL_RS10960

13. Beta-D-Glucose-6-phosphate NADP+ 1-oxoreductase, EC 1.1.1.363, 1.1.1.49
   Beta D glucose 6 phosphate C6H11O9P + NADP+ -> 6-phospho-D-glucono-1,5-lactone + H+ + NADPH  (cytosol)
   Genes: SGL_RS06375

Genes: glpX, SGL_RS13385, SGL_RS11345, SGL_RS09950, SGL_RS03080, SGL_RS06375, pgl, gnd, tkt, rpiA, SGL_RS10960, SGL_RS16950, SGL_RS18020, SGL_RS16400, SGL_RS03255

Subsystem: Pentose phosphate pathway